Organism: Homo sapiens

Regulation collected from pathway and interaction resources:
CAST (Calpastatin) inhibits [this gene product] [BioGRID, Cui2007, HINT, HPRD, Lit-BM-17, SIGNOR, SPIKE, Wang; PMID 12684003, 20679491, 26496610, 33961781, 25969760, 16189514]
PTPN1 (Tyrosine-protein phosphatase non-receptor type 1) inhibits [this gene product] [Adhesome, HINT, InnateDB, IntAct, Lit-BM-17, SPIKE; PMID 12857726, 19712109, 8223493, 9407132]
PRKCA (Protein kinase C alpha type) activates (majority of sources) or inhibits [this gene product] [Adhesome, NetworKIN, Wang; PMID 11950589, 8070569, 17570479]
EZR (Ezrin) inhibits [this gene product] [Adhesome; PMID 22805611, 9928947]
PRKACA (cAMP-dependent protein kinase catalytic subunit alpha) activates [this gene product] [Adhesome, PhosphoSite, Wang; PMID 11909964, 29478550]
ACTN1 (Alpha-actinin-1) inhibits [this gene product] [Adhesome, Wang; PMID 8617943]
CBL (E3 ubiquitin-protein ligase CBL) inhibits [this gene product] [Adhesome, HPRD; PMID 8695851]
CTTN (Src substrate cortactin) inhibits [this gene product] [Adhesome; PMID 9235918]
FLNA (Filamin-A) inhibits [this gene product] [Adhesome; PMID 14506720]
ITGB1 (Integrin beta-1) inhibits [this gene product] [Adhesome, Wang; PMID 7592818]
MAPK1 (Mitogen-activated protein kinase 1) activates [this gene product] [Adhesome, Wang; PMID 14993287]
MARCKS (Myristoylated alanine-rich C-kinase substrate) inhibits [this gene product] [Adhesome; PMID 15239673]
PTK2 (Focal adhesion kinase 1) inhibits [this gene product] [Adhesome, Wang; PMID 8761450]
PTPN6 (Tyrosine-protein phosphatase non-receptor type 6) inhibits [this gene product] [Adhesome; PMID 9813145]
PXN (Paxillin) inhibits [this gene product] [Adhesome, Wang; PMID 7988702]
RHOA (Transforming protein RhoA) inhibits [this gene product] [Adhesome; PMID 11964413]
SRC (Proto-oncogene tyrosine-protein kinase Src) inhibits [this gene product] [Adhesome; PMID 7685344]
TLN1 (Talin-1) inhibits [this gene product] [Adhesome, Wang; PMID 15448700]
TNS1 (Tensin-1) inhibits [this gene product] [Adhesome, Wang; PMID 11023826]
VCL (Vinculin) inhibits [this gene product] [Adhesome, Wang; PMID 15236355]
Signalling regulators without a cited paper, each activates [this gene product]: APP, PRKCD, PRKCE, PRKCQ, PRKD1 [Wang]; MAP2K1 [Cui2007, Wang]
Small molecules without a cited paper, each acts on [this gene product]: 387447 [CancerDrugsDB]
Phosphorylation at Ser255 by PRKACA [PhosphoSite]
Phosphorylation at Ser256 by PRKACA [PhosphoSite]
Phosphorylation at Ser415 by PRKACA [PhosphoSite]
Phosphorylation at Ser418 by PRKACA [PhosphoSite]
Phosphorylation at Ser474 by PRKACA [PhosphoSite]
Binding partners, no direction known: ACTN2 [HPRD, Wang; PMID 12358155]; ARHGEF6 [Adhesome, Wang; PMID 15611136]; CAPNS1 [HINT, HPRD, Lit-BM-17, SPIKE, Wang; PMID 12358155, 12591934, 19712109, 26496610, 33961781, 16189514]; INPP4A [HPRD, SPIKE; PMID 9110986, 16189514]; NFKBIA [HPRD, SPIKE; PMID 10521480, 16189514]; PRMT5 [HPRD, SPIKE; PMID 12358155]; PSEN2 [HPRD, Lit-BM-17, SPIKE; PMID 10677567, 9852298, 16189514]; STAT3 [Adhesome, InnateDB, Lit-BM-17; PMID 21988832]

Intercellular roles and location: extracellular, intracellular, plasma membrane, receptor
SIGNOR pathways: Alzheimer
NetPath pathways: Receptor activator of nuclear factor kappa-B ligand (RANKL)

Target: CAPN1
Identifier: P07384
Protein name: Calpain-1 catalytic subunit